MTA metabolism in R. palustris
Two Distinct Aerobic Methionine Salvage Pathways Generate Volatile Methanethiol in Rhodopseudomonas palustris. Anthony R. Miller, et al. mBio. 2018 Mar-Apr;9(2):e00407-18. PMC5893883, F6

MTA metabolism in R. palustris. (Blue) Oxygen-independent MTA-isoprenoid shunt MSP, which functions aerobically (this study) and likely anaerobically (). (Green) Aerobic DHAP-methanethiol shunt MSP (this study). (Gray) Anaerobic DHAP-ethylene shunt MSP (). Note that it is likely the same putative unknown alcohol dehydrogenase (adh) which functions both aerobically in the MTA-methanethiol shunt and anaerobically in the MTA-ethylene shunt MSPs. However, this step could be catalyzed by different enzymes in the two different scenarios. Compounds were as follows: 5-(methylthio)ribose-1-P (MTR-1P), 5-(methylthio)ribulose-1-P (MTRu-1P), 1-(methylthio)xylulose-5-P (MTXu-5P), 2-(methylthio)acetaldehyde (MT-adh), 2-(methylthio)ethanol (MT-EtOH), 1-deoxyxylulose-5-P (DXP), glutathione (GSH), S-methylthio-glutathione (GS-MT), O-acetyl-l-homoserine (OAHS), acetate (OAc). γ-Glutamyl cycle, metabolism of glutathione adducts is initiated by γ-glutamyl transferase, resulting in recovery of glutamate, glycine, and cysteine, which are utilized to regenerate glutathione; the product has been observed to be constitutively expressed in R. rubrum, and the pathway is a proposed route for methanethiol release from S-methylthio-glutathione ().
